# Pineal gland
Organism: Homo sapiens
Source: UniProt tissue, tissue

Members (7):
- AANAT, ASMT, IMPG2, RCVRN, RGS9, RLBP1, ZFAND5